The Solute:Sodium Symporter (SSS) Family (TC 2.A.21) (part 2 of 2)
============================================================

Transporter Classification Database family. Class 2: Electrochemical Potential-driven Transporters; subclass 2.A: Porters (uniporters, symporters, antiporters). Superfamily: APC Superfamily. 59 transport systems.

2.A.21.4.1  The monocarboxylate uptake (H+ symport?) permease, MctP (transports lactate (Km = 4.4 μM), pyruvate (Km = 3.8), propionate, butyrate (butanoic acid), α-hydroxybutyrate, L- and D-alanine (Km = 0.5 mM), and possibly cysteine and histidine) (Hosie et al., 2002).
  Example: MctP of Rhizobium leguminosarum [Bacteria]
  Substrates: hydron, pyruvate, propionate, lactate, butyrate, 2-hydroxybutyrate, cysteine, alanine, histidine
  Protein: mctP (Q8VM88) - Monocarboxylate transport permease protein - Rhizobium johnstonii (strain DSM 114642 / LMG 32736 / 3841) (Rhizobium leguminosarum bv. viciae) - 13 TMS - Membrane / Multi-pass membrane protein
  PMIDs: 12218032
  Pfam: PF00474

2.A.21.4.2  Uncharacterized symporter YodF. It is regulated by the global transcriptional regulator responding to nitrogen availablity, TnrA, suggesting the YodF transports a nitrogenous compound (Yoshida et al. 2003).
  Example: YodF of Bacillus subtilis [Bacilli]
  Protein: yodF (O34745) - Uncharacterized symporter YodF - Bacillus subtilis (strain 168) - 13 TMS - Cell membrane / Multi-pass membrane protein
  PMIDs: 9734814, 9384377, 12823818
  Pfam: PF00474

2.A.21.5.1  Sodium iodide symporter, NIS (I-:Na+ = 1:2). It also transports other monovalent anions including: ClO3-, SCN-, SeCN-, NO3-, Br-, BF4-, IO4- and BrO3-. It mediates electroneutral active transport of the environmental pollutant perchlorate (Dohan et al., 2007) and inhibits I- uptake. The stoichometry of ClO4-:Na+ uptake is 1 to 1 as perchlorate binds both to the anion and one of the two cation binding sites (Llorente-Esteban et al. 2020). Five beta-OH group-containing residues (Thr-351, Ser-353, Thr-354, Ser-356, and Thr-357) and Asn-360, all of which putatively face the same side of the helix in TMS IX, plus Asp-369, located in the membrane/cytosol interface, play key roles in NIS function and seem to be involved in Na+ binding/translocation (De la Vieja et al. 2007). Thr-354 is essential for iodide uptake (Tatsumi et al., 2010). The G39R mutant (congenital) is inactive. G93 is a pivot for the inwardly to outwardly conformational change (Paroder-Belenitsky et al., 2011). The protein is present as a dimer (Huc-Brandt et al. 2011). Functionally equivalent systems have been reviewed (Darrouzet et al. 2014). Mutations cause congenital I- transport defects (ITD; Li et al. 2013). The physiological, medical and mechanistic features of NIS have been reviewed (Portulano et al. 2014). Mutations in TMS IX can give rise to hypothyroidism (Watanabe et al. 2018). NIS may also have a pump-independent, protumorigenic role in thyroid cancer via its cross-talk with PTEN signaling (Feng et al. 2018). Mutations in its gene gives rise to fetal goitrous hypothyroidism (Stoupa et al. 2020). Iodide transport across thyrocytes constitutes a critical step for thyroid hormone biosynthesis, mediated mainly by the basolateral NIS and the apical anion exchanger pendrin (PDS; SLC26A4; TC# 2.A.53.2.17) (Eleftheriadou et al. 2020). Autoimmunity against NIS for thyroid disease has been documented (Eleftheriadou et al. 2020). Fetal goitrous hypothyroidism can be due to SLC5A5/NIS mutations (Stoupa et al. 2020). The iodide transport defect-causing Y348D mutation in the Na+/I- symporter (NIS) renders the protein intrinsically inactive and impairs its targeting to the plasma membrane (Reyna-Neyra et al. 2021). Mutations in NIS can give rise to congenital hypothyroidism (Zhang et al. 2021). Iodide transport defect is a cause of dyshormonogenic congenital hypothyroidism due to homozygous or compound heterozygous pathogenic variants in the SLC5A5 gene, causing deficient iodide accumulation in thyroid follicular cells (Martín and Nicola 2021). NIS mediates active iodide accumulation in the thyroid follicular cell. Autosomal recessive iodide transport defect (ITD)-causing loss-of-function NIS variants lead to dyshormonogenic congenital hypothyroidism (DCH) due to deficient iodide accumulation for thyroid hormonogenesis (Bernal Barquero et al. 2022). An intramolecular interaction between R130 and D369 is required for NIS maturation and plasma membrane expression (Bernal Barquero et al. 2022). An Inverse agonist of estrogen-related receptor gamma, GSK5182, enhances Na+/I- symporter function in radioiodine-refractory papillary thyroid cancer cells (Singh et al. 2023). The identification of sodium/iodide symporter metastable intermediates provides insights into conformational transition between principal thermodynamic states (Chakrabarti et al. 2023). Advanced differentiated thyroid cancer that is resistant to radioactive iodine therapy may become responsive with a unique treatment combination of chloroquine and vorinostat. This treatment was demonstrated in cellular and animal models of thyroid cancer to inhibit endocytosis of the plasma membrane bound iodine transporter, NIS, and restore iodine uptake (Lechner and Brent 2024). CMTM 6 promotes the development of thyroid cancer by inhibiting NIS activity by activating the MAPK signaling pathway (Chen et al. 2024).
  Example: SLC5A5 of Homo sapiens [Animals]
  Substrates: bromide, iodide, bromate, iodate, isothiocyanato group, nitric acid
  Protein: SLC5A5 (Q92911) - Sodium/iodide cotransporter - Homo sapiens (Human) - 13 TMS - Membrane / Multi-pass membrane protein
  OMIM: 274400, 601843
  PMIDs: 8806637, 9329364, 15057824, 15489334, 9171822, 9745458, 9486973, 10487695
  Pfam: PF00474

2.A.21.5.2  Na+-dependent multivitamin (pantothenate, biotin, lipoate) transporter (de Carvalho and Quick 2011). Broad specificity. May be useful for drug delivery using biotin-conjugated drugs such as Biotin-Acyclovir (B-ACV) (Vadlapudi et al. 2012). Present in the inclusion membrane that encases Chlamydia trachomatis where it transports vitamins such as biotin (Fisher et al. 2012). May also take up iodide (de Carvalho and Quick 2011).
  Example: SMVT of Rattus norvegicus [Animals]
  Substrates: sodium(1+), (R)-lipoate, pantothenate, biotin
  Protein: Slc5a6 (O70247) - Sodium-dependent multivitamin transporter - Rattus norvegicus (Rat) - 14 TMS - Membrane / Multi-pass membrane protein
  PMIDs: 9516450
  Pfam: PF00474

2.A.21.5.3  Na+-dependent short chain fatty acid transporter SLC5A8 (tumor suppressor gene product, down-regulated in colon cancer) (substrates: lactate, pyruvate, acetate, propionate, butyrate (Km ≈1 mM)) [propionate:Na+ = 1:3] (Miyauchi et al., 2004). Pyroglutamate (5-oxoproline) is also transported in a Na+- coupled mechanism (Miyauchi et al., 2010). SMCT1 and SMCT2 may transport monocarboxylate drugs (e.g. nicotinate and its derivatives) across the intestinal brush boarder membrane (Gopal et al., 2007; Frank et al. 2008). Wilson et al., 2009 have proposed mechanistic details. SMCT1 can transport urate in a testosterone regulated process (Hosoyamada et al., 2010). It's phsiological functions have been reviewed (Halestrap 2013). The system transports anti-tumor agents, 3-bromopyruvate anddichloroacetate (Su et al. 2016). The mouse ortholog has similar properties (Gopal et al. 2004).
  Example: SLC5A8 of Homo sapiens [Animals]
  Substrates: sodium(1+), acetate, pyruvate, propionate, lactate, butyrate
  Protein: SLC5A8 (Q8N695) - Sodium-coupled monocarboxylate transporter 1 - Homo sapiens (Human) - 13 TMS - Apical cell membrane / Multi-pass membrane protein
  OMIM: 608044
  PMIDs: 12107270, 12829793, 14966140, 15090606, 16541075, 15489334, 15001644, 15361710, 15867356, 17178845, 16805814, 16729224, 18037591, 17245649
  Pfam: PF00474

2.A.21.5.4  The low affinity (Km (lactate) = 2mM) electroneutral Na+:monocarboxylate (lactate, pyruvate, butyrate, nicotinate) transporter, SMCTn (Plata et al., 2007)
  Example: SMCTn of Danio rerio (Q7T384) [Animals]
  Substrates: hydron, pyruvate, lactate, butyrate, nicotinate
  Protein: slc5a12 (Q7T384) - Sodium-coupled monocarboxylate transporter 2 - Danio rerio (Zebrafish) (Brachydanio rerio) - 12 TMS - Membrane / Multi-pass membrane protein
  PMIDs: 17255103
  Pfam: PF00474

2.A.21.5.5  The high affinity (Km (lactate) = 0.2mM) electrogenic Na+ monocarboxylate (lactate, pyruvate, butyrate, nicotinate) transporter, SMCTe (Plata et al., 2007).
  Example: SMCTe of Danio rerio (Q3ZMH1) [Animals]
  Substrates: sodium(1+), pyruvate, lactate, butyrate, nicotinate
  Protein: slc5a8 (Q3ZMH1) - Sodium-coupled monocarboxylate transporter 1 - Danio rerio (Zebrafish) (Brachydanio rerio) - 13 TMS - Membrane / Multi-pass membrane protein
  PMIDs: 17255103
  Pfam: PF00474

2.A.21.5.6  Sodium-coupled monocarboxylate transporter 2 (Electroneutral sodium monocarboxylate cotransporter) (Low-affinity sodium-lactate cotransporter) (Solute carrier family 5 member 12)
  Example: SLC5A12 of Homo sapiens [Animals]
  Substrates: sodium(1+), monocarboxylic acid anion
  Protein: SLC5A12 (Q1EHB4) - Sodium-coupled monocarboxylate transporter 2 - Homo sapiens (Human) - 14 TMS - Apical cell membrane / Multi-pass membrane protein
  PMIDs: 17692818, 16554811, 15489334
  Pfam: PF00474

2.A.21.5.7  Sodium-dependent multivitamin transporter (Na+-dependent multivitamin transporter) (Solute carrier family 5 member 6) of 521 aas and 11 TMSs. It transports biotin (vitamin B7), pantothenate (vitamin B5), α-lipoic acid, and iodide (Holling et al. 2022). Compound heterozygous SLC5A6 variants have been reported in individuals with variable multisystemic disorder, including failure to thrive, developmental delay, seizures, cerebral palsy, brain atrophy, gastrointestinal problems, immunodeficiency, and/or osteopenia. Holling et al. 2022 expanded the phenotypic spectrum associated with biallelic SLC5A6 variants affecting function by reporting five individuals from three families with motor neuropathies. Missense variants p.(Tyr162Cys) and p.(Ser429Gly) did not affect plasma membrane localization of the ectopically expressed multivitamin transporter, suggesting reduced function, such as lower catalytic activity (Holling et al. 2022). SLC5A6 mutations in axonal sensorimotor polyneuropathy patients concurrent with sodium-dependent multivitamin transporter deficiency are improved by multivitamin therapy (Pi et al. 2025).
  Example: SLC5A6 of Homo sapiens [Animals]
  Substrates: iodide, sodium(1+), pantothenate, biotin, lipoamide, vitamin
  Protein: SLC5A6 (Q9Y289) - Sodium-dependent multivitamin transporter - Homo sapiens (Human) - 13 TMS - Membrane / Multi-pass membrane protein
  PMIDs: 10329687, 10334869, 14702039, 15815621, 15489334
  Pfam: PF00474

2.A.21.5.8  Sodium-coupled transporter, SLC5A11 or cupcake of 600 aas. A mutant lacking this protein is insensitive to the nutritional value of sugars. It is most similar to mammalian sodium/monocarboxylate co-transporters. It was prominently expressed in 10-13 pairs of R4 neurons of the ellipsoid body in the brain and functioned in these neurons for selecting appropriate foods (Dus et al. 2013).
  Example: Cupcake of Drosophila melanogaster [Animals]
  Substrates: sodium(1+), monocarboxylic acid anion
  Protein: SLC5A11 (Q9VLR8) - GH19970p - Drosophila melanogaster (Fruit fly) - 13 TMS - Membrane / Multi-pass membrane protein

2.A.21.6.1  Urea active transporter (also transports polyamines; Uemura et al., 2007; Kashiwagi and Igarashi, 2011).
  Example: DUR3 of Saccharomyces cerevisiae [Animals]
  Substrates: polyamine macromolecule, urea
  Protein: DUR3 (P33413) - Urea active transporter - Saccharomyces cerevisiae (strain ATCC 204508 / S288c) (Baker's yeast) - 15 TMS - Membrane / Multi-pass membrane protein
  PMIDs: 8335627, 8091229, 17322287, 16847258
  Pfam: PF00474

2.A.21.6.2  The major transporter for high-affinity urea transport across the plasma membrane of nitrogen-deficient Arabidopsis roots, Dur3 (Kojima et al., 2006; Mérigout et al., 2008). An orthologue of the same function has been characterized in corn (ZmDUR3) (Liu et al. 2014),
  Example: Dur3 of Arabidopsis thaliana (Q9FHJ8) [Plants]
  Substrates: urea
  Protein: DUR3 (Q9FHJ8) - Urea-proton symporter DUR3 - Arabidopsis thaliana (Mouse-ear cress) - 15 TMS - Membrane / Multi-pass membrane protein
  PMIDs: 11130714
  Pfam: PF00474

2.A.21.6.3  Rice Dur3 (like 2.A.21.6.2; Wang et al., 2012)
  Example: DUR3 of Oryza sativa (Q7XBS0) [Plants]
  Protein: DUR3 (Q7XBS0) - Urea-proton symporter DUR3 - Oryza sativa subsp. japonica (Rice) - 15 TMS - Membrane / Multi-pass membrane protein
  PMIDs: 15685292, 12791992, 16381971, 12615950
  Pfam: PF00474

2.A.21.6.4  Probable histatin 5 antimicrobial peptide uptake system. May also take up spermidine and be required for morphogenesis (Mayer et al., 2012).
  Example: Dur31 of Candida albicans (Q59VF2) [Yeast]
  Substrates: peptide, spermidine
  Protein: Q59VF2 - Potential urea active transport protein - Candida albicans (strain SC5314 / ATCC MYA-2876) (Yeast) - 15 TMS - Membrane / Multi-pass membrane protein
  PMIDs: 15123810
  Pfam: PF00474

2.A.21.6.5  Fungal SSS homologue
  Example: TRP homologue of Neurospora crassa [Fungi]
  Substrates: sodium(1+)
  Protein: Q7SE83 - Putative uncharacterized protein - Neurospora crassa (strain ATCC 24698 / 74-OR23-1A / CBS 708.71 / DSM 1257 / FGSC 987) - 11 TMS - Membrane / Multi-pass membrane protein

2.A.21.6.6  Urea transporter, UreA of 693 aas and ~17 TMSs. A three-dimensional model of UreA which, combined with mutagenesis studies, led to the identification of residues important for binding, recognition and translocation of urea, and in the sorting of UreA to the membrane. Residues W82, Y106, A110, T133, N275, D286, Y388, Y437 and S446, located in transmembrane helixes 2, 3, 7 and 11, were found to be involved in the binding, recognition and/or translocation of urea and the sorting of UreA to the membrane. Y106, A110, T133 and Y437 seem to play a role in substrate selectivity, while S446 is necessary for proper sorting of UreA to the membrane (Sanguinetti et al. 2014). A pair of non-optimal codons are necessary for the correct biosynthesis of UreA (Sanguinetti et al. 2019).
  Example: UreA of Emericella nidulans (Aspergillus nidulans) [Fungi]
  Substrates: urea
  Protein: E5CZT5 - Urea active transporter - Emericella nidulans - 17 TMS - Membrane / Multi-pass membrane protein

2.A.21.7.1  Phenylacetate permease, Ppa
  Example: Phenylacetate permease Ppa of Pseudomonas putida [Bacteria]
  Substrates: phenylacetate
  Protein: O50471 - PPA or PHAJ - Pseudomonas putida - 13 TMS - Membrane / Multi-pass membrane protein
  PMIDs: 9600981
  Pfam: PF00474

2.A.21.7.2  Acetate/glyoxylate/pyruvate permease, ActP or YjcG (Gimenez et al., 2003). Also transports tellurite (TeO32-) (Elías et al. 2015). It may depend on the 2 TMS auxiliary subunit, YjcH (TC#9.B.136.1.1), the gene for which is adjacent to the yjcG gene (Zhuge et al. 2019). Expression of these two genes is coordinately regulated and plays a role in the bacterial growth in macrophage. Intracellular acetate consumption during facultative intracellular bacterial replication within macrophages promotes immunomodulatory disorders, resulting in excessively pro-inflammatory responses of host macrophages (Zhuge et al. 2019).
  Example: ActP (YjcG) of E. coli (NP_418491) [Bacteria]
  Substrates: acetate, glyoxylic acid
  Protein: actP (P32705) - Cation/acetate symporter ActP - Escherichia coli (strain K12) - 14 TMS - Cell inner membrane / Multi-pass membrane protein
  PMIDs: 8265357, 9278503, 16738553, 14563880, 16079137, 15919996
  Pfam: PF00474

2.A.21.7.3  Pyruvate/acetate/propionate: H+ symporter, MctC (DhlC; cg0953).
  Example: MctC of Corynebacterium glutamicum (Q8NS49) [Bacteria]
  Substrates: hydron, acetate, pyruvate, propionate
  Protein: mctC (Q8NS49) - Monocarboxylic acid transporter - Corynebacterium glutamicum (strain ATCC 13032 / DSM 20300 / JCM 1318 / BCRC 11384 / CCUG 27702 / LMG 3730 / NBRC 12168 / NCIMB 10025 / NRRL B-2784 / 534) - 13 TMS - Membrane / Multi-pass membrane protein
  PMIDs: 12948626
  Pfam: PF00474

2.A.21.7.4  Acetate uptake permease, ActP1; also takes up tellurite (Borghese and Zannoni 2010; Borghese et al. 2011).
  Example: ActP1 of Rhodobacter capsulatus [Proteobacteria]
  Substrates: acetate, tellurite
  Protein: RCAP_RS08665 (D5AU53) - Cation/acetate symporter ActP-1 - Rhodobacter capsulatus (strain ATCC BAA-309 / NBRC 16581 / SB1003) - 14 TMS - Membrane / Multi-pass membrane protein

2.A.21.7.5  Acetate permease ActP-2/ActP2/ActP3 (Borghese and Zannoni 2010; Borghese et al. 2011). Also takes up tellurite (TeO32-) (Borghese et al. 2016).
  Example: ActP2 of Rhodobacter capsulatus [Proteobacteria]
  Substrates: acetate, tellurite
  Protein: RCAP_RS14165 (D5APM1) - Cation/acetate symporter ActP-2 - Rhodobacter capsulatus (strain ATCC BAA-309 / NBRC 16581 / SB1003) - 14 TMS - Membrane / Multi-pass membrane protein

2.A.21.8.1  High affinity neuronal choline:Na+ symporter, CHT1 (chloride-dependent). Present in presynaptic terminals of cholinergic neurons. Has 13 TMSs (Haga 2014).
  Example: CHT1 of Rattus norvegicus [Animals]
  Substrates: sodium(1+), choline
  Protein: Slc5a7 (Q9JMD7) - High affinity choline transporter 1 - Rattus norvegicus (Rat) - 13 TMS - Membrane / Multi-pass membrane protein
  PMIDs: 10649566
  Pfam: PF00474

2.A.21.8.2  High affinity choline transporter 1 (Hemicholinium-3-sensitive choline transporter) (CHT1) (Solute carrier family 5 member 7). It is required for synthesis of acetyl choline in cholinergic nerve terminals. It's 13 TMS topology has been verified with an extracellular N-terminus and an intracellular C-terminus. It is likely to be a homooligomer (Okuda et al. 2012). It is defective in hereditary motor neuropathy (Barwick et al. 2012).
  Example: SLC5A7 of Homo sapiens [Animals]
  Substrates: choline
  Protein: SLC5A7 (Q9GZV3) - High affinity choline transporter 1 - Homo sapiens (Human) - 13 TMS - Membrane / Multi-pass membrane protein
  PMIDs: 11027560, 11068039, 15815621, 15489334, 12237312
  Pfam: PF00474

2.A.21.8.3  Putative porter of 436 aas and 13 TMSs
  Example: Porter of Leptospira biflexa [Spirochaetes]
  Protein: B0S9U4 - Sodium-solute symporter - Leptospira biflexa serovar Patoc (strain Patoc 1 / Ames) - 13 TMS - Membrane / Multi-pass membrane protein

2.A.21.9.1  The nitrogen sensor-receptor domain of the CbrA sensor kinase
  Example: CbrA sensor domain of Pseudomonas aeruginosa [Bacteria]
  Protein: cbrA (Q9HV74) - CbrA aka P4725 - Pseudomonas aeruginosa - 13 TMS - Cell membrane / Multi-pass membrane protein
  PMIDs: 10984043, 11401699
  Pfam: PF02518, PF00512, PF00989

2.A.21.9.2  The proline sensor-receptor domain of the PrlS sensor kinase
  Example: PrlS of Aeromonas hydrophila [Bacteria]
  Substrates: proline
  Protein: Q93N33 - PrlS - Aeromonas hydrophila - 13 TMS - Cell membrane / Multi-pass membrane protein
  Pfam: PF02518, PF00512, PF00072